# References for The Acyclic αγα-Tripeptide with Fluorinated-Furanoid Sugar Framework (ATFFF) Family (TC 1.D.172)

Malla, J.A., M. Ahmad, and P. Talukdar. (2021). Molecular Self-Assembly as a Tool to Construct Transmembrane Supramolecular Ion Channels. Chem Rec. [Epub: Ahead of Print]
Roy, A., T. Saha, M.L. Gening, D.V. Titov, A.G. Gerbst, Y.E. Tsvetkov, N.E. Nifantiev, and P. Talukdar. (2015). Trimodal Control of Ion-Transport Activity on Cyclo-oligo-(1→6)-β-D-glucosamine-Based Artificial Ion-Transport Systems. Chemistry 21: 17445-17452.